Pathway figure: Assessment of in vivo genotoxicity of citrated-coated silver nanoparticles via transcriptomic analysis of rabbit liver tissue
Paper: Assessment of in vivo genotoxicity of citrated-coated silver nanoparticles via transcriptomic analysis of rabbit liver tissue. Yeo Jin Kim, et al. Int J Nanomedicine. 2019;14:393-405. PMC6329348, F3
Possible Homo sapiens genes, matched automatically to the figure's text: EXOC4, STK3, AURKA, VCP, NEK9, GSTM2, CDK1, BPI, TP53, LDHA, ERC2, STIP1, MCM6, CKS2, ANGPTL4, CPE, C1D, CABLES1, NEIL2, DUSP14, LUM, ERAP1, NPRL3, DKC1, ZNRF3, TP53INP1, LRP1, SLC38A2, PSMA2, VWF, ADORA3, CAPN2, GUCY2C, CAST, CDH17, SUFU, REST, HOPX
Possible Mus musculus genes, matched automatically to the figure's text: Exoc4, Stk3, Aurka, Vcp, Nek9, Gstm2, Cdk1, Bpi, Ldha, Erc2, Stip1, Mcm6, Cks2, Angptl4, Cpe, C1d, Cables1, Neil2, Dusp14, Lum, Erap1, Nprl3, Dkc1, Znrf3, Lrp1, Slc38a2, Psma2, Vwf, Adora3, Capn2, Gucy2c, Cast, Cdh17, Stk24, Sufu, Rest, Prot, Hopx

Caption: Signaling pathways associated with specifically regulated genes 28 days after cAgNP exposure.Notes: Pathway Studio was used to explore the interactions among differentially expressed genes. (A) Cell process-related pathways with the genes identified 28 days after exposure were analyzed in the context of AgNPs. (B) Disease-related pathways with the genes are indicated in a purple box. Up- and downregulated genes 28 days after cAgNP exposure are highlighted in red and blue, respectively. The green highlight indicates AgNP-associated cell processes, diseases, or related genes.Abbreviation: cAgNP, citrate-coated silver nanoparticle.
